ALAS1-CLPP-CLPX complex
Homo sapiens, CORUM

ALAS1 forms a complex with ClpXP in a heme-dependent manner.

Functions: mitochondrial matrix; hemoglobin biosynthetic process
Cell line: HepG2 cells
Purification: pull down
Reference: PMID 27496948

Subunits (3):
- ALAS1 (5'-aminolevulinate synthase 1): 5-aminolevulinate synthase, non-specific, mitochondrial
- CLPP (caseinolytic mitochondrial matrix peptidase proteolytic subunit): ATP-dependent Clp protease proteolytic subunit, mitochondrial
- CLPX (caseinolytic mitochondrial matrix peptidase chaperone subunit X): ATP-dependent Clp protease ATP-binding subunit clpX-like, mitochondrial
